Compound: (-)-alpha-Terpineol
KEGG compound C11393
Also called: (L)-alpha-Terpineol

## Properties
  Formula: C10H18O
  Exact mass: 154.1358
  Mol weight: 154.25

## Reactions
  Geranyl diphosphate + H2O <=> (-)-alpha-Terpineol + Diphosphate (R06421, EC 4.2.3.108, 4.2.3.111)
  (-)-alpha-Terpineol <=> 1,8-Cineole (R06422, EC 4.2.3.108)

## Pathways
  Monoterpenoid biosynthesis (map00902)
  Biosynthesis of terpenoids and steroids (map01062)
  Metabolic pathways (map01100)
  Biosynthesis of secondary metabolites (map01110)

## Classification
  Lipids > PR  Prenol lipids > PR01 Isoprenoids > PR0102 C10 isoprenoids (monoterpenes) > PR010209 Menthane monoterpenoids
  Phytochemical compounds > Terpenoids > Monoterpenoids (C10) > Cyclic monoterpenes

## Cross-references
  CAS: 10482-56-1
  PubChem: 13567
  KNApSAcK: C00010932
  PDB-CCD: XGE[PDBj]
  NIKKAJI: J9.809D
